Perrett2014 - GnRH pulse, ERK activity (BioModels MODEL1509050002)

Publication: Pulsatile hormonal signaling to extracellular signal-regulated kinase: exploring system sensitivity to gonadotropin-releasing hormone pulse frequency and width. | Perrett RM, Voliotis M, Armstrong SP, Fowkes RC, Pope GR, Tsaneva-Atanasova K, McArdle CA | The Journal of biological chemistry , 3/ 2014 , Volume 289 , pages: 7873-7883 , PubMed ID: 24482225 | From the Laboratories for Integrative Neuroscience and Endocrinology, School of Clinical Sciences, University of Bristol, Bristol BS1 3NY, United Kingdom. | Gonadotropin-releasing hormone (GnRH) is secreted in brief pulses that stimulate synthesis and secretion of pituitary gonadotropin hormones and thereby mediate control of reproduction. It acts via G-protein-coupled receptors to stimulate effectors, including ERK. Information could be encoded in GnRH pulse frequency, width, amplitude, or other features of pulse shape, but the relative importance of these features is unknown. Here we examine this using automated fluorescence microscopy and mathematical modeling, focusing on ERK signaling. The simplest scenario is one in which the system is linear, and response dynamics are relatively fast (compared with the signal dynamics). In this case integrated system output (ERK activation or ERK-driven transcription) will be roughly proportional to integrated input, but we find that this is not the case. Notably, we find that relatively slow response kinetics lead to ERK activity beyond the GnRH pulse, and this reduces sensitivity to pulse width. More generally, we show that the slowing of response kinetics through the signaling cascade creates a system that is robust to pulse width. We, therefore, show how various levels of response kinetics synergize to dictate system sensitivity to different features of pulsatile hormone input. We reveal the mathematical and biochemical basis of a dynamic GnRH signaling system that is robust to changes in pulse amplitude and width but is sensitive to changes in receptor occupancy and frequency, precisely the features that are tightly regulated and exploited to exert physiological control in vivo.

Format: SBML (L2V4)

Annotations: is (1 statement); BioModels Database MODEL1509050002; hasProperty (1 statement); Mathematical Modelling Ontology Ordinary differential equation model